(Gal)1 (GlcNAc)4 (Man)3 (Neu5Ac)1 (Asn)1
KEGG glycan G12044

## Properties
Mass: 1752.6 (Asn)
Composition: (Gal)1 (GlcNAc)4 (Man)3 (Neu5Ac)1 (Asn)1

## Cross-references
CCSD
GlyTouCan: G34582DB
JCGGDB: JCGG-STR006764
